BioModels MODEL2306300001: Davies2023 - Cholesterol Metabolism and Atherosclerosis Model

Organism: Homo sapiens
Publication: PMID 23046614, doi:10.3390/biology12081133
Annotated as: DOID:14502, GO:0007571, GO:0008203

Merged model of whole body cholesterol metabolism (BIOMD0000000434) and atherosclerosis (MODEL1002160000).

Compartments: Intake (size 1); Intestine (size 1) BTO:0000648; HepaticTissue (size 1) FMA:15815; PeripheralTissue (size 1) FMA:9637; Plasma (size 1) BTO:0000131; Excreted (size 1); Endothelium (size 1)

Species
- DC [Intake]: symbol species_1; initial 1051; fixed; CHEBI:16113
- IC [Intestine]: symbol species_2; initial 3150; CHEBI:16113
- ICS [Intestine]: symbol species_3; initial 0; fixed
- HBS [HepaticTissue]: symbol species_4; initial 400; CHEBI:22868
- IBS [Intestine]: symbol species_5; initial 467; CHEBI:22868
- EBS [Excreted]: symbol species_6; initial 0; fixed; CHEBI:22868
- HFC [HepaticTissue]: symbol species_7; initial 60000; CHEBI:16113
- EC [Excreted]: symbol species_8; initial 0; fixed; CHEBI:16113
- INHDLS [Plasma]: symbol species_9; initial 0; fixed
- NHDL [Plasma]: symbol species_10; initial 100; UniProt Q00341 HDLBP
- PFC [PeripheralTissue]: symbol species_11; initial 57516; CHEBI:16113
- HCS [HepaticTissue]: symbol species_12; initial 0; fixed
- HCE [HepaticTissue]: symbol species_13; initial 10000; CHEBI:17002
- ACAT [HepaticTissue]: symbol species_14; initial 100; CHEBI:17984; UniProt P04180 LCAT
- CEH [HepaticTissue]: symbol species_15; initial 100; UniProt Q6PIU2 NCEH1
- HNHDLS [HepaticTissue]: symbol species_16; initial 0; fixed
- VLDLC [Plasma]: symbol species_17; initial 20; UniProt P98155 VLDLR
- HLDLRs [HepaticTissue]: symbol species_18; initial 100; UniProt P01130 LDLR
- HLDLRsS [HepaticTissue]: symbol species_19; initial 600; fixed
- HLDLRD [HepaticTissue]: symbol species_20; initial 0; fixed
- IDLC [Plasma]: symbol species_21; initial 20; UniProt P01130 LDLR
- LPL [Plasma]: symbol species_22; initial 100; UniProt P06858 LPL
- LDLC [Plasma]: symbol species_23; initial 100; UniProt P01130 LDLR
- HSL [Plasma]: symbol species_24; initial 100; UniProt Q05469 LIPE
- PLDLRs [PeripheralTissue]: symbol species_25; initial 100; UniProt P01130 LDLR
- PLDLRsS [PeripheralTissue]: symbol species_26; initial 575.16; fixed
- PLDLRD [PeripheralTissue]: symbol species_27; initial 0; fixed
- PCE [PeripheralTissue]: symbol species_28; initial 9363; CHEBI:17002
- PSS [PeripheralTissue]: symbol species_29; initial 0; fixed
- HDLC [Plasma]: symbol species_30; initial 45; UniProt Q00341 HDLBP
- LCAT [Plasma]: symbol species_31; initial 100; CHEBI:61995; UniProt P04180 LCAT
- PCS [PeripheralTissue]: symbol species_32; initial 0; fixed
- CETP [Plasma]: symbol species_33; initial 100; UniProt P11597 CETP
- SRB1 [HepaticTissue]: symbol species_34; initial 100; UniProt Q8WTV0 SCARB1
- LDL [Endothelium]: initial 0
- oxLDL [Endothelium]: initial 0
- TINF [Endothelium]: initial 0
- SUMRecTAINF [Endothelium]: initial 0; fixed
- TAINF [Endothelium]: initial 0
- MP [Endothelium]: initial 0
- SIGMOID_ACTENDstim [Endothelium]: initial 7.69165e-07; fixed
- SUMACT_END [Endothelium]: initial 0; fixed
- PLAQUE [Endothelium]: initial 0
- SIGMOID_ACTENDinh [Endothelium]: initial 0.000423556; fixed
- Bcells [Endothelium]: initial 0
- SUMRecBcells [Endothelium]: initial 3.82182e-08; fixed
- ACT_END [Endothelium]: initial 1.61748e-08; fixed
- SUMoxidLDL [Endothelium]: initial 2.51464e-08; fixed
- SUMForFoam [Endothelium]: initial 1.09875e-08; fixed
- SUMRecTINF [Endothelium]: initial 2.96687e-08; fixed
- HDL [Endothelium]: initial 0

Reactions
1. Ingestion: DC [Intake] => IC [Intestine]
   modifier: DC [Intake]
   rate = k1 * species_1
   with k1 = 1
   GO:0070508
2. Intestinal Cholesterol Synthesis: ICS [Intestine] => IC [Intestine]
   modifier: IC [Intestine]
   rate = Intestine * Function_for_Intestinal_Cholesterol_Synthesis__1(ICSmax, ICt, IS, Intestine, species_2)
   with ICSmax = 100, ICt = 3120, IS = 5
   GO:0006695
3. Bile Salt Release: HBS [HepaticTissue] => IBS [Intestine]
   modifier: HBS [HepaticTissue]
   rate = k1 * species_4
   with k1 = 6
   GO:0015721
4. Bile Salt Return: IBS [Intestine] => HBS [HepaticTissue]
   modifier: IBS [Intestine]
   rate = k1 * species_5
   with k1 = 4.29
   GO:0015721
5. Bile Salt Excretion: IBS [Intestine] => EBS [Excreted]
   modifier: IBS [Intestine]
   rate = k1 * species_5
   with k1 = 0.856
   GO:0015721
6. Bile Salt Synthesis: HFC [HepaticTissue] => HBS [HepaticTissue]
   modifiers: HBS [HepaticTissue], HFC [HepaticTissue]
   rate = HepaticTissue * Function_for_Bile_Salt_Synthesis__1(HepaticTissue, k5, species_4, species_7)
   with k5 = 2.66
   GO:0006699
7. Cholesterol Absorption: IC [Intestine] => HFC [HepaticTissue]
   modifiers: IBS [Intestine] (raises the rate), IC [Intestine]
   rate = Rate_Law_for_Cholesterol_Absorption_1__1(k6, species_2, species_5)
   with k6 = 0.0005286
   GO:0030299
8. Cholesterol Excretion: IC [Intestine] => EC [Excreted]
   modifiers: IBS [Intestine] (raises the rate), IC [Intestine]
   rate = Rate_Law_for_Cholesterol_Excretion_1__1(k7, species_2, species_5)
   with k7 = 0.0005286
   GO:0033344
9. Intestinal Nascent HDL Synthesis: INHDLS [Plasma] => NHDL [Plasma]
   modifier: PFC [PeripheralTissue] (raises the rate)
   rate = Rate_Law_for_Intestinal_Nascent_HDL_Synthesis_1__1(k8, species_11)
   with k8 = 0.0005
   GO:0042158
10. Billary Cholesterol Release: HFC [HepaticTissue] => IC [Intestine]
   modifier: HFC [HepaticTissue]
   rate = Rate_Law_for_Billary_Cholesterol_Release_1__1(BCRmax, BCRt, BS, species_7)
   with BCRmax = 2000, BCRt = 55326, BS = 5
11. Hepatic Cholesterol Synthesis: HCS [HepaticTissue] => HFC [HepaticTissue]
   modifier: HFC [HepaticTissue]
   rate = HepaticTissue * Function_for_Hepatic_Cholesterol_Synthesis__1(HCSmax, HCSt, HS, HepaticTissue, species_7)
   with HCSmax = 500, HCSt = 93925, HS = 5
12. Hepatic Cholesterol Storage: HFC [HepaticTissue] => HCE [HepaticTissue]
   modifiers: ACAT [HepaticTissue] (raises the rate), HFC [HepaticTissue]
   rate = HepaticTissue * Function_for_Hepatic_Cholesterol_Storage__1(HepaticTissue, k9, species_14, species_7)
   with k9 = 1
13. Release of Stored Cholesterol: HCE [HepaticTissue] => HFC [HepaticTissue]
   modifiers: CEH [HepaticTissue] (raises the rate), HCE [HepaticTissue]
   rate = HepaticTissue * Function_for_Release_of_Stored_Cholesterol__1(HepaticTissue, k10, species_13, species_15)
   with k10 = 5.998
14. Hepatic Nascent HDL Synthesis: HNHDLS [HepaticTissue] => NHDL [Plasma]
   modifier: PFC [PeripheralTissue] (raises the rate)
   rate = Rate_Law_for_Hepatic_Nascent_HDL_Synthesis_1__1(k11, species_11)
   with k11 = 0.005
   GO:0042158
15. VLDL Cholesterol Formation: HFC [HepaticTissue] => VLDLC [Plasma]
   modifier: HFC [HepaticTissue]
   rate = k1 * species_7
   with k1 = 0.016
16. Hepatic LDLR Synthesis: HLDLRsS [HepaticTissue] => HLDLRs [HepaticTissue]
   modifiers: HLDLRsS [HepaticTissue], HFC [HepaticTissue] (lowers the rate)
   rate = HepaticTissue * Function_for_Hepatic_LDLR_Synthesis__1(HepaticTissue, khrs, species_19, species_7)
   with khrs = 100
17. Hepatic LDL Receptor Degradation: HLDLRs [HepaticTissue] => HLDLRD [HepaticTissue]
   modifier: HLDLRs [HepaticTissue]
   rate = HepaticTissue * Function_for_Hepatic_LDL_Receptor_Degradation__1(HepaticTissue, k1, species_18)
   with k1 = 0.01
18. VLDL Cholesterol ReUptake: VLDLC [Plasma] => HFC [HepaticTissue]
   modifier: VLDLC [Plasma]
   rate = k1 * species_17
   with k1 = 0.0496
19. IDL Cholesterol Formation: VLDLC [Plasma] => IDLC [Plasma]
   modifiers: VLDLC [Plasma], LPL [Plasma] (raises the rate)
   rate = Plasma * Function_for_IDL_Cholesterol_Formation__1(Plasma, k15, species_17, species_22)
   with k15 = 0.43
20. IDL Cholesterol ReUptake: IDLC [Plasma] => HFC [HepaticTissue]
   modifier: IDLC [Plasma]
   rate = k1 * species_21
   with k1 = 0.054
21. LDL Cholesterol Formation: IDLC [Plasma] => LDLC [Plasma]
   modifiers: HSL [Plasma] (raises the rate), IDLC [Plasma]
   rate = Plasma * Function_for_LDL_Cholesterol_Formation__1(Plasma, k17, species_21, species_24)
   with k17 = 0.38
22. Receptor Dependent Hepatic Uptake: LDLC [Plasma] => HFC [HepaticTissue]
   modifiers: HLDLRs [HepaticTissue] (raises the rate), LDLC [Plasma]
   rate = Rate_Law_for_Receptor_Dependent_Hepatic_Uptake_1__1(k18, species_18, species_23)
   with k18 = 0.068
23. Receptor Independent Hepatic Uptake: LDLC [Plasma] => HFC [HepaticTissue]
   modifier: LDLC [Plasma]
   rate = k1 * species_23
   with k1 = 0.005
24. Receptor Dependent Peripheral Uptake: LDLC [Plasma] => PFC [PeripheralTissue]
   modifiers: PLDLRs [PeripheralTissue] (raises the rate), LDLC [Plasma]
   rate = Rate_Law_for_Receptor_Dependent_Peripheral_Uptake_1__1(k20, species_23, species_25)
   with k20 = 0.00675
25. Receptor Independent Peripheral Uptake: LDLC [Plasma] => PFC [PeripheralTissue]
   modifier: LDLC [Plasma]
   rate = k1 * species_23
   with k1 = 5e-06
26. Peripheral LDLR Synthesis: PLDLRsS [PeripheralTissue] => PLDLRs [PeripheralTissue]
   modifiers: PFC [PeripheralTissue] (lowers the rate), PLDLRsS [PeripheralTissue]
   rate = PeripheralTissue * Function_for_Peripheral_LDLR_Synthesis__1(PeripheralTissue, kprs, species_11, species_26)
   with kprs = 100
27. Peripheral LDL Receptor Degradation: PLDLRs [PeripheralTissue] => PLDLRD [PeripheralTissue]
   modifier: PLDLRs [PeripheralTissue]
   rate = PeripheralTissue * Function_for_Peripheral_LDL_Receptor_Degradation__1(PeripheralTissue, k1, species_25)
   with k1 = 0.01
28. Peripheral Cholesterol Storage: PFC [PeripheralTissue] => PCE [PeripheralTissue]
   modifiers: ACAT [HepaticTissue] (raises the rate), PFC [PeripheralTissue]
   rate = Rate_Law_for_Peripheral_Cholesterol_Storage_1__1(k23, species_11, species_14)
   with k23 = 0.017386
29. Release of Stored Peripheral Cholesterol: PCE [PeripheralTissue] => PFC [PeripheralTissue]
   modifiers: CEH [HepaticTissue] (raises the rate), PCE [PeripheralTissue]
   rate = Rate_Law_for_Release_of_Stored_Peripheral_Cholesterol_1__1(k24, species_15, species_28)
   with k24 = 0.1068
30. Peripheral Steroid Production: PFC [PeripheralTissue] => PSS [PeripheralTissue]
   modifier: PFC [PeripheralTissue]
   rate = PeripheralTissue * Function_for_Peripheral_Steroid_Production__1(PeripheralTissue, k1, species_11)
   with k1 = 0.0005
31. HDL Cholesterol Formation: PFC [PeripheralTissue] + NHDL [Plasma] => HDLC [Plasma]
   modifiers: LCAT [Plasma] (raises the rate), PFC [PeripheralTissue], NHDL [Plasma]
   rate = Rate_Law_for_HDL_Cholesterol_Formation_1__1(k26, species_10, species_11, species_31)
   with k26 = 1.5e-05
32. Peripheral Cholesterol Synthesis: PCS [PeripheralTissue] => PFC [PeripheralTissue]
   modifier: PFC [PeripheralTissue]
   rate = PeripheralTissue * Function_for_Peripheral_Cholesterol_Synthesis__1(PCSS, PCSmax, PPCt, PeripheralTissue, species_11)
   with PCSS = 5, PCSmax = 500, PPCt = 80342
33. CETP Mediated Transfer To VLDL: HDLC [Plasma] => VLDLC [Plasma]
   modifiers: CETP [Plasma] (raises the rate), HDLC [Plasma]
   rate = Plasma * Function_for_CETP_Mediated_Transfer_To_VLDL__1(Plasma, k27, species_30, species_33)
   with k27 = 0.01
   GO:0030301
34. CETP Mediated TransferTo LDL: HDLC [Plasma] => LDLC [Plasma]
   modifiers: CETP [Plasma] (raises the rate), HDLC [Plasma]
   rate = Plasma * Function_for_CETP_Mediated_TransferTo_LDL__1(Plasma, k28, species_30, species_33)
   with k28 = 0.001
   GO:0030301
35. Reverse Cholesterol Transport: HDLC [Plasma] => HFC [HepaticTissue]
   modifiers: SRB1 [HepaticTissue] (raises the rate), HDLC [Plasma]
   rate = Rate_Law_for_Reverse_Cholesterol_Transport_1__1(k29, species_30, species_34)
   with k29 = 0.05
   GO:0043691
36. Bcell_deg: Bcells [Endothelium] => (nothing)
   rate = Endothelium * Kdeg_Bcells * Bcells
37. InLDL: LDLC [Plasma] => LDL [Endothelium]
   rate = Endothelium * Rate_Law_for_InLDL_merge(KinLDL, species_23, M)
38. OutLDL: LDL [Endothelium] => (nothing)
   rate = Endothelium * KoutLDL * LDL
39. MP_deg: MP [Endothelium] => PLAQUE [Endothelium]
   rate = Endothelium * Kdeg_MP * MP
40. OutHDL: HDL [Endothelium] => (nothing)
   rate = Endothelium * KoutHDL * HDL
41. TAINF_deg: TAINF [Endothelium] => (nothing)
   rate = Endothelium * Kdeg_TAINF * TAINF
42. oxidLDL: LDL [Endothelium] => oxLDL [Endothelium]
   modifiers: SUMoxidLDL [Endothelium], HDL [Endothelium]
   rate = Endothelium * SIGMOID_1_VAR_1(oxLDLstim_a, oxLDLstim_b, oxLDLstim_c, oxLDLinh_a, oxLDLinh_b, oxLDLinh_c, oxLDLConstant, LDL, SUMoxidLDL, HDL)
43. TINF_deg: TINF [Endothelium] => PLAQUE [Endothelium]
   rate = Endothelium * Kdeg_TINF * TINF
44. InHDL: HDLC [Plasma] => HDL [Endothelium]
   rate = Endothelium * Rate_Law_for_inHDL_merge(species_30, KinHDL, M)
45. B_clean_oxLDL: Bcells [Endothelium] + oxLDL [Endothelium] => (nothing)
   rate = Endothelium * KBcleanoxLDL * Bcells * oxLDL
46. B_clean_PLAQUE: Bcells [Endothelium] + PLAQUE [Endothelium] => (nothing)
   rate = Endothelium * KBcleanPLAQUE * Bcells * PLAQUE
47. RCT[merge]: HDL [Endothelium] + PLAQUE [Endothelium] => MP [Endothelium]
   rate = Endothelium * KRCT * HDL * PLAQUE
48. Recrut_TINF: (nothing) => TINF [Endothelium]
   modifiers: SUMRecTINF [Endothelium] (raises the rate), TAINF [Endothelium] (lowers the rate)
   rate = Endothelium * SIGMOID_NONVAR_2(RecTINFstim_a, RecTINFstim_b, RecTINFstim_c, RecTINFinh_a, RecTINFinh_b, RecTINFinh_c, RecTINFConstant, SUMRecTINF, TAINF)
49. Recrut_TAINF: (nothing) => TAINF [Endothelium]
   modifiers: SUMRecTAINF [Endothelium], TINF [Endothelium] (lowers the rate)
   rate = Endothelium * SIGMOID_NONVAR_3(RecTAINFstim_a, RecTAINFstim_b, RecTAINFstim_c, RecTAINFinh_a, RecTAINFinh_b, RecTAINFinh_c, RecTAINFConstant, SUMRecTAINF, TINF)
50. Recrut_Bcells: (nothing) => Bcells [Endothelium]
   modifier: SUMRecBcells [Endothelium] (raises the rate)
   rate = Endothelium * SIGMOID_NON_VAR_noINH_1(RecBcellsstim_a, RecBcellsstim_b, RecBcellsstim_c, RecBcellsConstant, SUMRecBcells)
51. MP_Recruitment: (nothing) => MP [Endothelium]
   modifiers: SUMACT_END [Endothelium], TAINF [Endothelium]
   rate = Endothelium * SIGMOID_NONVAR_1(ActEndstim_a, ActEndstim_b, ActEndstim_c, ActEndinh_a, ActEndinh_b, ActEndinh_c, ActEndConstant, SUMACT_END, TAINF)
52. ForFoam[merge]: MP [Endothelium] + oxLDL [Endothelium] => PLAQUE [Endothelium]
   modifiers: SUMForFoam [Endothelium] (raises the rate), TAINF [Endothelium]
   rate = Endothelium * SIGMOID_2_VAR_1(ForFoamstim_a, ForFoamstim_b, ForFoamstim_c, ForFoaminh_a, ForFoaminh_c, ForFoamConstant, SUMForFoam, oxLDL, MP, TAINF)

Rules and equations
- SUMRecTAINF = TAINF + alfa7 * MP
- SUMACT_END = MP + alfa11 * oxLDL + alfa12 * TINF + alfa13 * PLAQUE
- SIGMOID_ACTENDstim = ActEndstim_a + (1 - ActEndstim_a) / (1 + exp((-4) * ActEndstim_b / ActEndstim_c / (1 - ActEndstim_a) * (SUMACT_END - ActEndstim_c)))
- SIGMOID_ACTENDinh = ActEndinh_a + (1 - ActEndinh_a) / (1 + exp((-4) * ActEndinh_b / ActEndinh_c / (1 - ActEndinh_a) * (TAINF - ActEndinh_c)))
- ACT_END = ActEndConstant * SIGMOID_ACTENDstim * (1 - SIGMOID_ACTENDinh)
- SUMoxidLDL = MP + alfa1 * ACT_END
- SUMRecTINF = MP + alfa4 * TINF + alfa5 * ACT_END + alfa6 * oxLDL
- SUMRecBcells = MP + alfa8 * TAINF + alfa9 * ACT_END + alfa10 * PLAQUE
- SUMForFoam = MP + alfa2 * TINF + alfa3 * ACT_END

Functions
- Rate_Law_for_Cholesterol_Absorption_1__1(k6, species_2, species_5) = k6 * species_2 * species_5
- Rate_Law_for_Cholesterol_Excretion_1__1(k7, species_2, species_5) = k7 * species_2 * species_5
- Rate_Law_for_Intestinal_Nascent_HDL_Synthesis_1__1(k8, species_11) = k8 * species_11
- Rate_Law_for_Billary_Cholesterol_Release_1__1(BCRmax, BCRt, BS, species_7) = BCRmax / (1 + (BCRt / species_7)^BS)
- Rate_Law_for_Bile_Salt_Synthesis(k5, HFC, HBS) = k5 * HFC / HBS
- Rate_Law_for_IDL_Cholesterol_Formation(k15, VLDLC, LPL) = k15 * VLDLC * LPL
- Rate_Law_for_Hepatic_LDLR_Synthesis(khrs, HLDLRsS, HFC) = khrs * HLDLRsS / HFC
- Rate_Law_for_Peripheral_LDLR_Synthesis(kprs, PLDLRsS, PFC) = kprs * PLDLRsS / PFC
- Rate_Law_for_CETP_Mediated_Transfer_To_VLDL(k27, HDLC, CETP) = k27 * HDLC * CETP
- Rate_Law_for_CETP_Mediated_TransferTo_LDL(k28, HDLC, CETP) = k28 * HDLC * CETP
- Rate_Law_for_Release_of_Stored_Cholesterol(k10, CEH, HCE) = k10 * CEH * HCE
- Rate_Law_for_Hepatic_Cholesterol_Storage_1(k9, ACAT, HFC) = k9 * ACAT * HFC
- Rate_Law_for_LDL_Cholesterol_Formation(k17, IDLC, HSL) = k17 * IDLC * HSL
- Rate_Law_for_Peripheral_Cholesterol_Synthesis(PCSmax, PFC, PPCt, PCSS) = PCSmax / (1 + (PFC / PPCt)^PCSS)
- Rate_Law_for_Intestinal_Cholesterol_Synthesis(ICSmax, IC, ICt, IS) = ICSmax / (1 + (IC / ICt)^IS)
- Rate_Law_for_Hepatic_Cholesterol_Synthesis(HCSmax, HFC, HCSt, HS) = HCSmax / (1 + (HFC / HCSt)^HS)
- Function_for_Intestinal_Cholesterol_Synthesis__1(ICSmax, ICt, IS, Intestine, species_2) = Rate_Law_for_Intestinal_Cholesterol_Synthesis(ICSmax, species_2, ICt, IS) / Intestine
- Function_for_Release_of_Stored_Cholesterol__1(HepaticTissue, k10, species_13, species_15) = Rate_Law_for_Release_of_Stored_Cholesterol(k10, species_15, species_13) / HepaticTissue
- Function_for_Peripheral_LDLR_Synthesis__1(PeripheralTissue, kprs, species_11, species_26) = Rate_Law_for_Peripheral_LDLR_Synthesis(kprs, species_26, species_11) / PeripheralTissue
- Function_for_CETP_Mediated_Transfer_To_VLDL__1(Plasma, k27, species_30, species_33) = Rate_Law_for_CETP_Mediated_Transfer_To_VLDL(k27, species_30, species_33) / Plasma
- Rate_Law_for_Reverse_Cholesterol_Transport_1__1(k29, species_30, species_34) = k29 * species_30 * species_34
- Rate_Law_for_HDL_Cholesterol_Formation_1__1(k26, species_10, species_11, species_31) = k26 * species_11 * species_10 * species_31
- Function_for_Peripheral_Cholesterol_Synthesis__1(PCSS, PCSmax, PPCt, PeripheralTissue, species_11) = Rate_Law_for_Peripheral_Cholesterol_Synthesis(PCSmax, species_11, PPCt, PCSS) / PeripheralTissue
- SIGMOID_NONVAR_3(parameter_38, parameter_39, parameter_40, parameter_41, parameter_42, parameter_43, parameter_60, species_13, species_6) = parameter_60 * (parameter_38 + (1 - parameter_38) / (1 + exp((-4) * parameter_39 / parameter_40 / (1 - parameter_38) * (species_13 - parameter_40)))) * (1 - parameter_41 - (1 - parameter_41) / (1 + exp((-4) * parameter_42 / parameter_43 / (1 - parameter_41) * (species_6 - parameter_43))))
- Function_for_Hepatic_LDLR_Synthesis__1(HepaticTissue, khrs, species_19, species_7) = Rate_Law_for_Hepatic_LDLR_Synthesis(khrs, species_19, species_7) / HepaticTissue
- Function_for_Peripheral_LDL_Receptor_Degradation__1(PeripheralTissue, k1, species_25) = k1 * species_25 / PeripheralTissue
- Rate_Law_for_Peripheral_Cholesterol_Storage_1__1(k23, species_11, species_14) = k23 * species_14 * species_11
- Function_for_Peripheral_Steroid_Production__1(PeripheralTissue, k1, species_11) = k1 * species_11 / PeripheralTissue
- Function_for_CETP_Mediated_TransferTo_LDL__1(Plasma, k28, species_30, species_33) = Rate_Law_for_CETP_Mediated_TransferTo_LDL(k28, species_30, species_33) / Plasma
- Rate_Law_for_Release_of_Stored_Peripheral_Cholesterol_1__1(k24, species_15, species_28) = k24 * species_15 * species_28
- Rate_Law_for_Receptor_Dependent_Peripheral_Uptake_1__1(k20, species_23, species_25) = k20 * species_25 * species_23
- Rate_Law_for_Hepatic_Nascent_HDL_Synthesis_1__1(k11, species_11) = k11 * species_11
- Function_for_LDL_Cholesterol_Formation__1(Plasma, k17, species_21, species_24) = Rate_Law_for_LDL_Cholesterol_Formation(k17, species_21, species_24) / Plasma
- SIGMOID_1_VAR_1(parameter_20, parameter_21, parameter_22, parameter_23, parameter_24, parameter_25, parameter_57, species_1, species_10, species_3) = parameter_57 * (parameter_20 + (1 - parameter_20) / (1 + exp((-4) * parameter_21 / parameter_22 / (1 - parameter_20) * (species_10 - parameter_22)))) * (1 - parameter_23 - (1 - parameter_23) / (1 + exp((-4) * parameter_24 / parameter_25 / (1 - parameter_23) * (species_3 - parameter_25)))) * species_1
- SIGMOID_NONVAR_1(parameter_14, parameter_15, parameter_16, parameter_17, parameter_18, parameter_19, parameter_56, species_17, species_7) = parameter_56 * (parameter_14 + (1 - parameter_14) / (1 + exp((-4) * parameter_15 / parameter_16 / (1 - parameter_14) * (species_17 - parameter_16)))) * (1 - parameter_17 - (1 - parameter_17) / (1 + exp((-4) * parameter_18 / parameter_19 / (1 - parameter_17) * (species_7 - parameter_19))))
- SIGMOID_NONVAR_2(parameter_32, parameter_33, parameter_34, parameter_35, parameter_36, parameter_37, parameter_59, species_12, species_7) = parameter_59 * (parameter_32 + (1 - parameter_32) / (1 + exp((-4) * parameter_33 / parameter_34 / (1 - parameter_32) * (species_12 - parameter_34)))) * (1 - parameter_35 - (1 - parameter_35) / (1 + exp((-4) * parameter_36 / parameter_37 / (1 - parameter_35) * (species_7 - parameter_37))))
- SIGMOID_NON_VAR_noINH_1(parameter_44, parameter_45, parameter_46, parameter_61, species_14) = parameter_61 * (parameter_44 + (1 - parameter_44) / (1 + exp((-4) * parameter_45 / parameter_46 / (1 - parameter_44) * (species_14 - parameter_46))))
- Rate_Law_for_InLDL_merge(KinLDL, LDLC, M) = KinLDL * LDLC * M
- SIGMOID_2_VAR_1(parameter_26, parameter_27, parameter_28, parameter_29, parameter_31, parameter_58, species_11, species_2, species_4, species_7) = parameter_58 * (parameter_26 + (1 - parameter_26) / (1 + exp((-4) * parameter_27 / parameter_28 / (1 - parameter_26) * (species_11 - parameter_28)))) * (1 - parameter_29 - (1 - parameter_29) / (1 + exp((-4) * parameter_27 / parameter_31 / (1 - parameter_29) * (species_7 - parameter_31)))) * species_4 * species_2
- Function_for_IDL_Cholesterol_Formation__1(Plasma, k15, species_17, species_22) = Rate_Law_for_IDL_Cholesterol_Formation(k15, species_17, species_22) / Plasma
- Rate_Law_for_Receptor_Dependent_Hepatic_Uptake_1__1(k18, species_18, species_23) = k18 * species_23 * species_18
- Function_for_Hepatic_LDL_Receptor_Degradation__1(HepaticTissue, k1, species_18) = k1 * species_18 / HepaticTissue
- Rate_Law_for_inHDL_merge(HDLC, KinHDL, M) = KinHDL * HDLC * M
- Function_for_Bile_Salt_Synthesis__1(HepaticTissue, k5, species_4, species_7) = Rate_Law_for_Bile_Salt_Synthesis(k5, species_7, species_4) / HepaticTissue
- Function_for_Hepatic_Cholesterol_Synthesis__1(HCSmax, HCSt, HS, HepaticTissue, species_7) = Rate_Law_for_Hepatic_Cholesterol_Synthesis(HCSmax, species_7, HCSt, HS) / HepaticTissue
- Function_for_Hepatic_Cholesterol_Storage__1(HepaticTissue, k9, species_14, species_7) = Rate_Law_for_Hepatic_Cholesterol_Storage_1(k9, species_14, species_7) / HepaticTissue

Parameters
alfa7 = 2.8067; ActEndstim_a = 0; ActEndstim_b = 3.51949; ActEndstim_c = 1.98699; alfa11 = 0.313487; alfa12 = 4.19449; alfa13 = 0.719488; ActEndinh_a = 0; ActEndinh_b = 1.9416; ActEndinh_c = 16.8895; alfa8 = 1.90407; alfa9 = 2.36282
ActEndConstant = 0.021038; alfa10 = 2.67818; alfa1 = 1.55466; alfa2 = 4.37096; alfa3 = 0.679298; alfa4 = 0.969185; alfa5 = 1.83425; alfa6 = 1.14028; Kdeg_Bcells = 0.079425; KinLDL = 0.580224; KoutLDL = 0.078994; Kdeg_MP = 0.028099
KoutHDL = 0.053624; Kdeg_TAINF = 0.02732; oxLDLstim_a = 0; oxLDLstim_b = 0.229015; oxLDLstim_c = 15.8416; oxLDLinh_a = 0; oxLDLinh_b = 0.393913; oxLDLinh_c = 4.47565; oxLDLConstant = 0.040707; Kdeg_TINF = 0.012601; KinHDL = 0.151629; KBcleanoxLDL = 0.021449
KBcleanPLAQUE = 0.061655; KRCT = 0.043153; RecTINFstim_a = 0; RecTINFstim_b = 2.27905; RecTINFstim_c = 16.8985; RecTINFinh_a = 0; RecTINFinh_b = 0.24317; RecTINFinh_c = 14.4186; RecTINFConstant = 0.29185; RecTAINFstim_a = 0; RecTAINFstim_b = 0.347323; RecTAINFstim_c = 11.7167
RecTAINFinh_a = 0; RecTAINFinh_b = 0.160629; RecTAINFinh_c = 14.549; RecTAINFConstant = 0.45752; RecBcellsstim_a = 0; RecBcellsstim_b = 2.78714; RecBcellsstim_c = 2.23629; RecBcellsConstant = 0.163734; ForFoamstim_a = 0; ForFoamstim_b = 1.00266; ForFoamstim_c = 4.39941; ForFoaminh_a = 0
ForFoaminh_c = 20.0861; ForFoamConstant = 0.081572; ForFoaminh_b = 1.84577; MCblood = 1; M = 0.0155561